Caption: 13C labeling patterns in TAGs and glucose produced in liver after oral [U-13C3]glycerol. a, [U-13C3]glycerol may be used immediately as backbones for fatty acid esterification or in gluconeogenesis after phosphorylation (“direct” contribution). A fraction of [U-13C3]glycerol may be further converted to other trioses and [U-13C3]pyruvate entering the TCA cycle prior to glyceroneogenesis or gluconeogenesis (“indirect” contribution). The TCA cycle scrambles 13C extensively, labeling all the cycle intermediates, including oxaloacetate, that may exit the cycle producing double- or triple-labeled trioses. These trioses may be either glyceroneogenic or gluconeogenic. Because PEP is a common intermediate for DHAP (becoming glucose carbons 1–3) and GA3P (becoming glucose carbons 4–6), an equivalent 13C-labeling pattern is expected between glucose carbons 1–3 and carbons 4–6. Thus, the ratio [1,2-13C2]/[2,3-13C2] in glucose must be equal to the ratio [5,6-13C2]/[4,5-13C2] in glucose. b, however, PPP activity increases the ratio of [1,2-13C2]/[2,3-13C2], but not [5,6-13C2]/[4,5-13C2], by producing [1,2-13C2]hexose. Gluconeogenesis directly from [U-13C3]glycerol produces [1,2,3-13C3]- or [4,5,6-13C3]hexose. The entry of [1,2,3-13C3]glucose 6-phosphate to PPP produces mainly [1,2-13C2]fructose 6-phosphate through decarboxylation in the oxidative PPP followed by carbon rearrangement in the non-oxidative PPP. In contrast, 13C 3-unit (13C-13C-13C) in [4,5,6-13C3]hexose remains the same even after passing through the PPP. Consequently, the 13C-labeling pattern in glucose carbons 1–3 is sensitive to PPP activity, but the pattern in glucose carbons 4–6 is not. Open circles, 12C; black circles, 13C; green circles, 13C after metabolism through the TCA cycle; red circles, 13C after metabolism through the PPP. F6P, fructose 6-phosphate; G3P, glycerol 3-phosphate; G6P, glucose 6-phosphate; GK, glycerol kinase; PEPCK, PEP carboxykinase; TPI, triose phosphate isomerase.
Paper: An Oral Load of [13C3]Glycerol and Blood NMR Analysis Detect Fatty Acid Esterification, Pentose Phosphate Pathway, and Glycerol Metabolism through the Tricarboxylic Acid Cycle in Human Liver. Eunsook S. Jin, et al. J Biol Chem. 2016 Sep 2;291(36):19031-19041. PMC5009274, FIGURE 1
Pathway figure: 13C labeling patterns in TAGs and glucose produced in liver after oral [U-13C3]glycerol
